Mequindox
Homo sapiens, Comparative Toxicogenomics Database, MeSH C545385

Mequindox metabolite results in decreased expression of mRNA:
- CYP11B1, CYP11B2 (PMID 26802905)

Mequindox metabolite results in decreased expression of protein:
- CYP11B1, CYP11B2 (PMID 26802905)

Mequindox results in decreased expression of protein:
- CYP11B1, CYP11B2 (PMID 26802905)

Interactions in context:
- Proanthocyanidins affects the reaction [Mequindox metabolite results in decreased expression of CYP11B1 protein] (PMID 26802905)
- Proanthocyanidins inhibits the reaction [Mequindox metabolite results in decreased expression of CYP11B1 mRNA] (PMID 26802905)
- Proanthocyanidins affects the reaction [Mequindox metabolite results in decreased expression of CYP11B2 protein] (PMID 26802905)
- Proanthocyanidins inhibits the reaction [Mequindox metabolite results in decreased expression of CYP11B2 mRNA] (PMID 26802905)

Effects on cell and tissue processes:
- Mequindox metabolite results in decreased aldosterone biosynthetic process, in Adrenal Cortex, Cell Line, Tumor (PMID 26802905)
- Proanthocyanidins inhibits the reaction [Mequindox metabolite results in decreased aldosterone biosynthetic process], in Adrenal Cortex, Cell Line, Tumor (PMID 26802905)
- Mequindox metabolite results in decreased cell population proliferation, in Adrenal Cortex, Cell Line, Tumor (PMID 26802905)
- Mequindox metabolite results in decreased glutathione peroxidase activity, in Adrenal Cortex, Cell Line, Tumor (PMID 26802905)
- Proanthocyanidins affects the reaction [Mequindox metabolite results in decreased glutathione peroxidase activity], in Adrenal Cortex, Cell Line, Tumor (PMID 26802905)
- Mequindox metabolite results in increased lipid catabolic process, in Adrenal Cortex, Cell Line, Tumor (PMID 26802905)
- Proanthocyanidins inhibits the reaction [Mequindox metabolite results in increased lipid catabolic process], in Adrenal Cortex, Cell Line, Tumor (PMID 26802905)
- Mequindox metabolite results in decreased membrane organization, in Adrenal Cortex, Cell Line, Tumor (PMID 26802905)
- Mequindox metabolite results in decreased superoxide dismutase activity, in Adrenal Cortex, Cell Line, Tumor (PMID 26802905)
- Proanthocyanidins inhibits the reaction [Mequindox metabolite results in decreased superoxide dismutase activity], in Adrenal Cortex, Cell Line, Tumor (PMID 26802905)
